Pathway figure: Abolishing Whi2 on the proteome and nitrogen catabolite repression-sensitive protein production
Paper: Effects of abolishing Whi2 on the proteome and nitrogen catabolite repression-sensitive protein production. Jennifer J Tate, et al. G3 (Bethesda). 2022 Mar;12(3):jkab432. PMC9210300, F1
Automatic matches of the figure's words to Homo sapiens gene names (unchecked): VPS39, ARHGEF2, SLC2A4RG, SLC43A2, RASA1, RGS6, LARS2, LARS1, RRAGC, MTG1, SERPINB3, CRTC1, PTPA, ATG14, PER1, PLIN1, F2RL1, NR1I2, SLC52A1, CTDSPL, CTDSP2

Caption: Diagram of the TorC1 regulatory pathway as it is generally viewed and Whi2 participation as reported (). It is important to emphasize that “active” or “inactive,” as used in the figure, indicates overall activity. The designations may not apply to other functions or conditions that the depicted regulatory proteins may also be executing. For example, Sit4 functions both when TorC1 is highly active as well as inactive, i.e., when complexed with Tap42 or not associated with Tap42; Sit4 and PP2A are both required along with Ure2 to maintain Gln3 in the cytoplasm in nitrogen-rich medium; TorC1 is rarely if ever fully inactive; Ego–Gtr complex components are required for nuclear Gln3 ().
